Galactose metabolism in Mus musculus (Mouse)

Class: Carbohydrate metabolism

Member: UDP-glucose 4-epimerase, gene Gale, UniProt Q8R059, EC 5.1.3.2, 5.1.3.7
  UDP-alpha-D-glucose = UDP-alpha-D-galactose [RHEA:22168]
  UDP-N-acetyl-alpha-D-glucosamine = UDP-N-acetyl-alpha-D-galactosamine [RHEA:20517]
  Cofactors: NAD(+)
Member: Galactokinase, gene Galk1, UniProt Q9R0N0, EC 2.7.1.6
  alpha-D-galactose + ATP => alpha-D-galactose 1-phosphate + ADP + H(+) [RHEA:13553] PMID:10915771
  Function: Catalyzes the transfer of a phosphate from ATP to alpha-D-galactose and participates in the first committed step in the catabolism of galactose.
  Evidence for the pathway: curator inference (PMID:10915771)
Member: Galactose mutarotase, gene Galm, UniProt Q8K157, EC 5.1.3.3
  beta-D-galactose => alpha-D-galactose [RHEA:28675]
  alpha-D-glucose = beta-D-glucose [RHEA:10264]
  Location: Cytoplasm
  Evidence for the pathway: by similarity
Member: Galactose-1-phosphate uridylyltransferase, gene Galt, UniProt Q03249, EC 2.7.7.12
  alpha-D-galactose 1-phosphate + UDP-alpha-D-glucose = alpha-D-glucose 1-phosphate + UDP-alpha-D-galactose [RHEA:13989]
  Cofactors: Zn(2+)
  Function: Plays an important role in galactose metabolism.
  Evidence for the pathway: by similarity
